Lysine
Gallus gallus, Comparative Toxicogenomics Database, MeSH D008239

Effects on cell and tissue processes:
- [[Sodium Selenite results in increased abundance of Selenium] which affects amino acid metabolic process] which results in increased abundance of Lysine, in Ovum (PMID 36435000)
